Automatic matches of the figure's words to Homo sapiens gene names (unchecked): IGFBP1, PRKCZ, CFLAR, TFF3, RAC1, RRAS, NFKB1, TSPAN8, MAPK3, ARHGEF2, GPC3, FOS, BCL2L1, BCL2L11, JUN, BAX, BCL2, AFP, MYC, CDH1, LCN2, CDKN2B, TP53, PTPN11, TCF4, CCND1, TGFBR2, CASP7, MDM2, BRCA1, AURKA, E2F2, CCND3

Caption: A network produced by Ingenuity Pathway Analysis of upregulated and downregulated genes in spontaneous mouse hepatocellular carcinoma, illustrating the interactome of mediators implicated in the pathogenesis of human hepatocellular carcinoma (red, upregulation; green, downregulation).
Paper: Global Gene Profiling of Spontaneous Hepatocellular Carcinoma in B6C3F1 Mice: Similarities in the Molecular Landscape with Human Liver Cancer. Mark J. Hoenerhoff, et al. Toxicol Pathol. 2011 Jun;39(4):678-699. PMC4955670, Figure 4
Pathway figure: Global Gene Profiling of Spontaneous Hepatocellular Carcinoma in B6C3F1 Mice: Similarities in the Molecular Landscape with Human Liver Cancer.
